Regulator: 3-(4-Methylphenyl)-5-(1-propyl-3,6-dihydro-2H-pyridin-5-yl)-1,2-oxazole
Type: chemical
Organism: Homo sapiens
Identifier: CID:9817231

Targets:
- 3-(4-Methylphenyl)-5-(1-propyl-3,6-dihydro-2H-pyridin-5-yl)-1,2-oxazole (chemical) down-regulates the activity of SIGMAR1 by chemical inhibition. PMID 9144641